Relations of Homo sapiens CYS1 in Comparative Toxicogenomics Database, through Pathway Commons
Pathway Commons computed the links between genes from records about chemicals. Many just mean that two genes share a chemical or a treatment in the cited papers.

CYS1 is affected by 2,2',5,5'-tetrachlorobiphenyl [PMID 36804509]; CGP 52608 [PMID 28238834]; N(alpha)-methyl-L-tryptophan [PMID 31054353]; aflatoxin B1 [PMID 27153756]; aristolochic acid A [PMID 33212167]; benzo[a]pyrene [PMID 27901495]; bisphenol A [PMID 31601247]; cadmium atom [PMID 35301059]; iron dichloride [PMID 35984750]; nickel atom [PMID 25583101]; trichostatin A [PMID 24935251]; valproic acid [PMID 17963808, 25979313, 28001369]; zoledronic acid [PMID 24714768].
CYS1 is in a complex with RORA.